A KEGG reference pathway (all organisms)

[Interactions and regulation]
INS activates IGF1R.
IGF1 activates IGF1R.
Progesterone is linked to PGR, AR and AURKA (relation type not given).
AURKA activates CPEB by phosphorylation.
PKA inhibits CDC25C by phosphorylation.
CDC25C activates CDK1 by dephosphorylation.
PLK1 activates CPEB by phosphorylation.
MOS activates MAP2K1 by phosphorylation.
MOS inhibits PKMYT by phosphorylation.
MAP2K1 activates ERK by phosphorylation.
ERK activates RPS6KA by phosphorylation.
RPS6KA activates BUB1 by phosphorylation.
RPS6KA inhibits PKMYT by phosphorylation.
PKMYT inhibits CDK1 by phosphorylation.
BUB1 activates MAD2/MAD1/MAD2L2.
BUB1 acts indirectly on SGOL1.
MAD2/MAD1/MAD2L2 inhibits APC1 group (APC1, APC2, APC3, APC4, APC5, APC6, APC7, APC8, APC10, APC11, APC12, APC13, APC15, APC16) by phosphorylation.
SGOL1 binds the complex of PPP2R5 + PPP2R1/PPP2C.
The complex of PPP2R5 + PPP2R1/PPP2C activates REC8L.
C3H-4 inhibits FBXO5.
FBXO5 inhibits CDC20.
The complex of SPDY + CDK1 activates CDC25C by phosphorylation.
CDK2 activates CDC25C by phosphorylation.
CALM activates PPP3C/PPP3R and CAMK2.
PPP3C/PPP3R activates the complex of APC1 group + CDC20 by dephosphorylation.
The complex of APC1 group + CDC20 inhibits PTTG and CCNB1 by ubiquitination.
PTTG inhibits ESP1.
ESP1 inhibits REC8L.
CAMK2 inhibits FBXO43 and CDC25C by phosphorylation.
FBXO43 inhibits CDC20.
The complex of RBX1/CUL1/SKP1 + FBXW1_11 inhibits FBXO5.
YWHAB_Q_Z/YWHAE/YWHAG_H dissociates from CDC25C.
P38 activates CDC25C by phosphorylation.
PPP1C activates CDC25C by dephosphorylation.
The complex of RBX1/CUL1/SKP1 + FBXW1_11 inhibits FBXO43.
The complex of CCNE + CDK2 inhibits APC1 group by phosphorylation.
PPP2R1/PPP2C activates FBXO43 by dephosphorylation.
PLK1 inhibits FBXO43 by phosphorylation.
The complex of RBX1/CUL1/SKP1 + FBXW1_11 inhibits FBXO43.
The complex of APC1 group + CDC20 inhibits CCNB2 by ubiquitination.
The complex of CDK1 + CCNB2 activates SLK, CDC25C and CPEB by phosphorylation.
SLK activates PLK1 by phosphorylation.
PLK1 activates CDC25C by phosphorylation.
The complex of APC1 group + CDC20 inhibits CCNB2 and PTTG by ubiquitination.
The complex of CCNB1 + CDK1 inhibits FBXO43 by phosphorylation.

[Orthologs on the map]
cyclin-dependent kinase 1 (CDK1, CDC2, K02087) [EC 2.7.11.22, 2.7.11.23]: human CDK1
checkpoint serine/threonine-protein kinase (BUB1, K02178) [EC 2.7.11.1]: human BUB1; budding yeast BUB1
calmodulin (CALM, K02183): human CALML6, CALML5, CALM1, CALM2, CALM3, CALML3, CALML4; budding yeast CMD1
cyclin-dependent kinase 2 (CDK2, K02206) [EC 2.7.11.22]: human CDK2
separase (ESP1, K02365) [EC 3.4.22.49]: human ESPL1; budding yeast ESP1
mitotic spindle assembly checkpoint protein MAD2 (MAD2, K02537): human MAD2L1; budding yeast MAD2
cytoplasmic polyadenylation element-binding protein (CPEB, ORB, K02602): human CPEB2, CPEB3, CPEB1, CPEB4
S-phase kinase-associated protein 1 (SKP1, CBF3D, K03094): human SKP1; budding yeast SKP1
cullin 1 (CUL1, CDC53, K03347): human CUL1; budding yeast CDC53
anaphase-promoting complex subunit 1 (APC1, ANAPC1, K03348): human ANAPC1; budding yeast APC1
anaphase-promoting complex subunit 2 (APC2, ANAPC2, K03349): human ANAPC2; budding yeast APC2
anaphase-promoting complex subunit 3 (APC3, CDC27, K03350): human CDC27; budding yeast CDC27
anaphase-promoting complex subunit 4 (APC4, ANAPC4, K03351): human ANAPC4; budding yeast APC4
anaphase-promoting complex subunit 5 (APC5, ANAPC5, K03352): human ANAPC5; budding yeast APC5
anaphase-promoting complex subunit 6 (APC6, CDC16, K03353): human CDC16; budding yeast CDC16
anaphase-promoting complex subunit 7 (APC7, ANAPC7, K03354): human ANAPC7
anaphase-promoting complex subunit 8 (APC8, CDC23, K03355): human CDC23; budding yeast CDC23
anaphase-promoting complex subunit 10 (APC10, ANAPC10, K03357): human ANAPC10; budding yeast DOC1
anaphase-promoting complex subunit 11 (APC11, ANAPC11, K03358): human ANAPC11; budding yeast APC11
anaphase-promoting complex subunit 12 (APC12, CDC26, K03359): human CDC26; budding yeast CDC26
F-box and WD-40 domain protein 1/11 (FBXW1_11, BTRC, K03362): human FBXW11, BTRC
cell division cycle 20, cofactor of APC complex (CDC20, K03363): human CDC20; budding yeast CDC20
serine/threonine-protein phosphatase 2A regulatory subunit A (PPP2R1, K03456): human PPP2R1A, PPP2R1B; budding yeast TPD3
E3 ubiquitin-protein ligase RBX1 (RBX1, ROC1, K03868) [EC 2.3.2.32]: human RBX1; budding yeast HRT1
protein kinase A (PKA, K04345) [EC 2.7.11.11]: human PRKACA, PRKACB, PRKACG, PRKX; budding yeast TPK1, TPK3, TPK2
serine/threonine-protein phosphatase 2B catalytic subunit (PPP3C, CNA, K04348) [EC 3.1.3.16]: human PPP3CA, PPP3CB, PPP3CC; budding yeast CNA1, CMP2
proto-oncogene serine/threonine-protein kinase mos (MOS, K04367) [EC 2.7.11.1]: human MOS
mitogen-activated protein kinase kinase 1 (MAP2K1, MEK1, K04368) [EC 2.7.12.2]: human MAP2K1
mitogen-activated protein kinase 1/3 (ERK, MAPK1_3, K04371) [EC 2.7.11.24]: human MAPK1, MAPK3; budding yeast FUS3, KSS1
ribosomal protein S6 kinase alpha-1/2/3/6 (RPS6KA, K04373) [EC 2.7.11.1]: human RPS6KA6, RPS6KA1, RPS6KA2, RPS6KA3
serine/threonine-protein phosphatase 2A catalytic subunit (PPP2C, K04382) [EC 3.1.3.16]: human PPP2CA, PPP2CB; budding yeast PPH21, PPH22
p38 MAP kinase (P38, K04441) [EC 2.7.11.24]: human MAPK14, MAPK11, MAPK13, MAPK12; budding yeast HOG1
calcium/calmodulin-dependent protein kinase (CaM kinase) II (CAMK2, K04515) [EC 2.7.11.17]: human CAMK2A, CAMK2B, CAMK2D, CAMK2G
insulin (INS, K04526): human INS
inositol 1,4,5-triphosphate receptor type 1 (ITPR1, K04958): human ITPR1
inositol 1,4,5-triphosphate receptor type 2 (ITPR2, K04959): human ITPR2
inositol 1,4,5-triphosphate receptor type 3 (ITPR3, K04960): human ITPR3
insulin-like growth factor 1 receptor (IGF1R, CD221, K05087) [EC 2.7.10.1]: human IGF1R
insulin-like growth factor 1 (IGF1, K05459): human IGF1
phosphatidylinositol phospholipase C, zeta (PLCZ, K05861) [EC 3.1.4.11]: human PLCZ1
M-phase inducer phosphatase 3 (CDC25C, K05867) [EC 3.1.3.48]: human CDC25C
G2/mitotic-specific cyclin-B1 (CCNB1, K05868): human CCNB3, CCNB1, CCNB2
serine/threonine-protein phosphatase 2B regulatory subunit (PPP3R, CNB, K06268): human CHP1, PPP3R1, PPP3R2, CHP2; budding yeast CNB1
serine/threonine-protein phosphatase PP1 catalytic subunit (PPP1C, K06269) [EC 3.1.3.16]: human PPP1CA, PPP1CB, PPP1CC; budding yeast PPZ2, GLC7, PPZ1, PPQ1
G1/S-specific cyclin-E1 (CCNE, K06626): human CCNE1, CCNE2
14-3-3 protein epsilon (YWHAE, K06630): human YWHAE; budding yeast BMH2, BMH1
polo-like kinase 1 (PLK1, K06631) [EC 2.7.11.21]: human PLK1
membrane-associated tyrosine- and threonine-specific cdc2-inhibitory kinase (PKMYT, K06633) [EC 2.7.11.1]: human PKMYT1
securin (PTTG, K06635): human PTTG2, PTTG1
structural maintenance of chromosome 1 (SMC1, K06636): human SMC1B, SMC1A; budding yeast SMC1
structural maintenance of chromosome 3 (chondroitin sulfate proteoglycan 6) (SMC3, CSPG6, K06669): human SMC3; budding yeast SMC3
mitotic spindle assembly checkpoint protein MAD1 (MAD1, K06679): human MAD1L1; budding yeast MAD1
adenylate cyclase 1 (ADCY1, K08041) [EC 4.6.1.1]: human ADCY1
adenylate cyclase 2 (ADCY2, K08042) [EC 4.6.1.1]: human ADCY2
adenylate cyclase 3 (ADCY3, K08043) [EC 4.6.1.1]: human ADCY3
adenylate cyclase 4 (ADCY4, K08044) [EC 4.6.1.1]: human ADCY4
adenylate cyclase 5 (ADCY5, K08045) [EC 4.6.1.1]: human ADCY5
adenylate cyclase 6 (ADCY6, K08046) [EC 4.6.1.1]: human ADCY6
adenylate cyclase 7 (ADCY7, K08047) [EC 4.6.1.1]: human ADCY7
adenylate cyclase 8 (ADCY8, K08048) [EC 4.6.1.1]: human ADCY8
adenylate cyclase 9 (ADCY9, K08049) [EC 4.6.1.1]: human ADCY9
progesterone receptor (PGR, NR3C3, K08556): human PGR
androgen receptor (AR, NR3C4, K08557): human AR
speedy (SPDY, RINGO, K08694): human SPDYE12, SPDYE2B, SPDYE18, SPDYE11, SPDYE16, SPDYE17, SPDYE13, SPDYE15, SPDYA, SPDYE1, SPDYC, SPDYE4, SPDYE3, SPDYE2, SPDYE21, SPDYE5, SPDYE14, SPDYE10, SPDYE9, SPDYE8, SPDYE6
STE20-like kinase (SLK, K08836) [EC 2.7.11.1]: human SLK
F-box protein 5 (FBXO5, EMI1, K10292): human FBXO5
F-box protein 43 (FBXO43, EMI2, K10318): human FBXO43
aurora kinase A (AURKA, K11481) [EC 2.7.11.1]: human AURKA
shugoshin-like 1 (SGOL1, K11580): human SGO1
serine/threonine-protein phosphatase 2A regulatory subunit B' (PPP2R5, K11584): human PPP2R5A, PPP2R5B, PPP2R5C, PPP2R5D, PPP2R5E; budding yeast RTS1
anaphase-promoting complex subunit 13 (APC13, ANAPC13, K12456): human ANAPC13
meiotic recombination protein REC8, animal type (REC8L, K13054): human REC8
cohesin complex subunit SA-3 (STAG3, K13055): human STAG3
CCCH zinc finger protein C3H-4 (C3H-4, K13056)
mitotic spindle assembly checkpoint protein MAD2B (MAD2L2, K13728): human MAD2L2
14-3-3 protein beta/theta/zeta (YWHAB_Q_Z, K16197): human YWHAQ, YWHAB, YWHAZ
14-3-3 protein gamma/eta (YWHAG_H, K16198): human YWHAG, YWHAH
G2/mitotic-specific cyclin-B2 (CCNB2, K21770): human CCNB2
anaphase-promoting complex subunit 15 (APC15, ANAPC15, K25228): human ANAPC15
anaphase-promoting complex subunit 16 (APC16, ANAPC16, K25229): human ANAPC16

[Compounds]
Calcium cation (C00076)
Progesterone (C00410)
3',5'-Cyclic AMP (C00575)
D-myo-Inositol 1,4,5-trisphosphate (C01245)

Name of this pathway: Oocyte meiosis
KEGG reference pathway map04114
Class: Cellular Processes > Cell growth and death

During meiosis, a single round of DNA replication is followed by two rounds of chromosome segregation, called meiosis I and meiosis II. At meiosis I, homologous chromosomes recombine and then segregate to opposite poles, while the sister chromatids segregate from each other at meoisis II. In vertebrates, immature oocytes are arrested at the PI (prophase of meiosis I). The resumption of meiosis is stimulated by progesterone, which carries the oocyte through two consecutive M-phases (MI and MII) to a second arrest at MII. The key activity driving meiotic progression is the MPF (maturation-promoting factor), a heterodimer of CDC2 (cell division cycle 2 kinase) and cyclin B. In PI-arrested oocytes, MPF is initially inactive and is activated by the dual-specificity CDC25C phosphatase as the result of new synthesis of Mos induced by progesterone. MPF activation mediates the transition from the PI arrest to MI. The subsequent decrease in MPF levels, required to exit from MI into interkinesis, is induced by a negative feedback loop, where CDC2 brings about the activation of the APC (anaphase-promoting complex), which mediates destruction of cyclin B. Re-activation of MPF for MII requires re-accumulation of high levels of cyclin B as well as the inactivation of the APC by newly synthesized Emi2 and other components of the CSF (cytostatic factor), such as cyclin E or high levels of Mos. CSF antagonizes the ubiquitin ligase activity of the APC, preventing cyclin B destruction and meiotic exit until fertilization occurs. Fertilization triggers a transient increase in cytosolic free Ca2+, which leads to CSF inactivation and cyclin B destruction through the APC. Then eggs are released from MII into the first embryonic cell cycle.

[Related pathways]
MAPK signaling pathway (map04010)
Ubiquitin mediated proteolysis (map04120)
Progesterone-mediated oocyte maturation (map04914)

[Cross-references]
GO: 0051321

[References]
Haccard O and Jessus C. Oocyte maturation, Mos and cyclins--a matter of synthesis: two functionally redundant ways to induce meiotic maturation. Cell Cycle 5:1152-9 (2006) doi:10.4161/cc.5.11.2800
Crane R et al. Aurora A, meiosis and mitosis. Biol Cell 96:215-29 (2004) doi:10.1016/j.biolcel.2003.09.008
Perdiguero E and Nebreda AR. Regulation of Cdc25C activity during the meiotic G2/M transition. Cell Cycle 3:733-7 (2004) doi:10.4161/cc.3.6.906
Perry JA and Kornbluth S. Cdc25 and Wee1: analogous opposites? Cell Div 2:12 (2007) doi:10.1186/1747-1028-2-12
Jessus C and Ozon R. How does Xenopus oocyte acquire its competence to undergo meiotic maturation? Biol Cell 96:187-92 (2004) doi:10.1016/j.biolcel.2003.12.007
Revenkova E and Jessberger R. Shaping meiotic prophase chromosomes: cohesins and synaptonemal complex proteins. Chromosoma 115:235-40 (2006) doi:10.1007/s00412-006-0060-x
Belloc E et al. Sequential waves of polyadenylation and deadenylation define a translation circuit that drives meiotic progression. Biochem Soc Trans 36:665-70 (2008) doi:10.1042/BST0360665
Pesin JA and Orr-Weaver TL. Regulation of APC/C activators in mitosis and meiosis. Annu Rev Cell Dev Biol 24:475-99 (2008) doi:10.1146/annurev.cellbio.041408.115949
Tang W et al. Cdc2 and Mos regulate Emi2 stability to promote the meiosis I-meiosis II transition. Mol Biol Cell 19:3536-43 (2008) doi:10.1091/mbc.E08-04-0417
Wu JQ and Kornbluth S. Across the meiotic divide - CSF activity in the post-Emi2/XErp1 era. J Cell Sci 121:3509-14 (2008) doi:10.1242/jcs.036855
Schmidt A et al. Cytostatic factor: an activity that puts the cell cycle on hold. J Cell Sci 119:1213-8 (2006) doi:10.1242/jcs.02919
Vogt E et al. Spindle formation, chromosome segregation and the spindle checkpoint in mammalian oocytes and susceptibility to meiotic error. Mutat Res 651:14-29 (2008) doi:10.1016/j.mrgentox.2007.10.015
Perry AC and Verlhac MH. Second meiotic arrest and exit in frogs and mice. EMBO Rep 9:246-51 (2008) doi:10.1038/embor.2008.22
Tunquist BJ et al. Spindle checkpoint proteins Mad1 and Mad2 are required for cytostatic factor-mediated metaphase arrest. J Cell Biol 163:1231-42 (2003) doi:10.1083/jcb.200306153
Hutchins JR et al. Regulation of Cdc2/cyclin B activation in Xenopus egg extracts via inhibitory phosphorylation of Cdc25C phosphatase by Ca(2+)/calmodulin-dependent protein [corrected] kinase II. Mol Biol Cell 14:4003-14 (2003) doi:10.1091/mbc.E03-02-0061
PubMed ids linked to this entry: 14517314, 14691134, 15136768, 15182701, 15182704, 16518630, 16554437, 16760654, 17480229, 18096427, 18311174, 18550795, 18598214, 18631137, 18946022
